Models of estrogen action
Estrogen receptors and human disease. Bonnie J. Deroo, et al. J Clin Invest. 2006 Mar 1;116(3):561-570. PMC2373424, Figure 1

Models of estrogen action. In the “classical” pathway of estrogen action (i), estrogen or other selective estrogen receptor modulators (SERMs) bind to the estrogen receptor (ER), a ligand-activated transcription factor that regulates transcription of target genes in the nucleus by binding to estrogen response element (ERE) regulatory sequences in target genes and recruiting coregulatory proteins (CoRegs) such as coactivators. Rapid or “nongenomic” effects of estrogen may also occur through the ER located in or adjacent to the plasma membrane (ii), which may require the presence of “adaptor” proteins, which target the ER to the membrane. Activation of the membrane ER leads to a rapid change in cellular signaling molecules and stimulation of kinase activity, which in turn may affect transcription. Lastly, other non-ER membrane-associated estrogen-binding proteins (EBPs) may also trigger an intracellular response (iii).

Text mining of the figure suggests these Homo sapiens genes: PIK3CG, PIK3R3, PIK3R6, PIK3CA, EBP, MAPK8, MAPK1, MAPK3, MAPK14, MAPK10, MAPK13, PIK3CB, MAPK12, PIK3R4, PIK3CD, MAPK9, PIK3R5, MAPK11
